# 2,3-Dibromo-1-propanol
KEGG compound C19224
Also called: 2,3-Dibromopropanol

Properties:
* Formula: C3H6Br2O
* Exact mass: 215.8785
* Mol weight: 217.89

Cross-references:
* CAS: 96-13-9
* PubChem: 124489896
